Pathway: phospholipid metabolism
Organism: Paracidovorax citrulli (strain AAC00-1) (Acidovorax citrulli)

Class: Lipid metabolism

Member: Phosphate acyltransferase, gene plsX (Aave_1182), UniProt A1TLD6, EC 2.3.1.274
  a fatty acyl-[ACP] + phosphate = an acyl phosphate + holo-[ACP] [RHEA:42292]
  Location: Cytoplasm
  Evidence for the pathway: by sequence model
